Pathway figure: Abridged pathway of glucose fermentation by lactic acid-producing bacteria
Paper: The Role of Microbes in Ensiling. Olli H. Tuovinen, et al. Microorganisms. 2025 Oct;13(10). PMC12565874, F2

Caption: Abridged pathway of glucose fermentation by lactic acid-producing bacteria. (A) Homofermentation; (B) mixed acid fermentation; (C) heterofermentation. Abbreviations: P = phosphate, BP = bisphosphate, PDH = pyruvate dehydrogenase, PFL = pyruvate formate lyase, LDH = lactate dehydrogenase. (With permission, A.O. Ojo and O. de Smidt [31], ©2023). Mixed acid fermentation can also produce succinic acid. Note the loss of carbon as CO2 in (B,C) from the carbon balance. All pathways are coupled with the formation of reducing power (NADH) and metabolic energy (ATP)
